Organism: Xylella fastidiosa (strain 9a5c)

Sub-pathway: pyridoxal 5'-phosphate from pyridoxamine 5'-phosphate
Step 1 of 1: Pyridoxine/pyridoxamine 5'-phosphate oxidase, gene pdxH (XF_1337), UniProt Q9PDP2, EC 1.4.3.5
  pyridoxamine 5'-phosphate + O2 + H2O = pyridoxal 5'-phosphate + H2O2 + NH4(+) [RHEA:15817]
  pyridoxine 5'-phosphate + O2 = pyridoxal 5'-phosphate + H2O2 [RHEA:15149]
  Cofactors: FMN
  Evidence for the pathway: by sequence model

Sub-pathway: pyridoxal 5'-phosphate from pyridoxine 5'-phosphate
Step 1 of 1: Pyridoxine/pyridoxamine 5'-phosphate oxidase, gene pdxH (XF_1337), UniProt Q9PDP2, EC 1.4.3.5
  pyridoxamine 5'-phosphate + O2 + H2O = pyridoxal 5'-phosphate + H2O2 + NH4(+) [RHEA:15817]
  pyridoxine 5'-phosphate + O2 = pyridoxal 5'-phosphate + H2O2 [RHEA:15149]
  Cofactors: FMN
  Evidence for the pathway: by sequence model

Pathway: pyridoxal 5'-phosphate salvage (cofactor metabolism) in Xylella fastidiosa (strain 9a5c).
